Grik3+Grik5
Organism: Mus musculus

Ligands in cell-cell communication lists:
- Slc17a6+Gls: listed by CellChatDB v2; Glutamate signalling; non-protein signaling; PMID 24155668, 31776169, 32594024
- Slc17a6+Gls2: listed by CellChatDB v2; Glutamate signalling; non-protein signaling; PMID 24155668, 31776169, 32594024
- Slc17a7+Gls: listed by CellChatDB v2; Glutamate signalling; non-protein signaling; PMID 24155668, 31776169, 32594024
- Slc17a7+Gls2: listed by CellChatDB v2; Glutamate signalling; non-protein signaling; PMID 24155668, 31776169, 32594024
- Slc17a8+Gls: listed by CellChatDB v2; Glutamate signalling; non-protein signaling; PMID 24155668, 31776169, 32594024
- Slc17a8+Gls2: listed by CellChatDB v2; Glutamate signalling; non-protein signaling; PMID 24155668, 31776169, 32594024
- Slc1a1+Gls: listed by CellChatDB v2; Glutamate signalling; non-protein signaling; PMID 24155668, 31776169, 32594024
- Slc1a1+Gls2: listed by CellChatDB v2; Glutamate signalling; non-protein signaling; PMID 24155668, 31776169, 32594024
- Slc1a2+Gls: listed by CellChatDB v2; Glutamate signalling; non-protein signaling; PMID 24155668, 31776169, 32594024
- Slc1a2+Gls2: listed by CellChatDB v2; Glutamate signalling; non-protein signaling; PMID 24155668, 31776169, 32594024
- Slc1a3+Gls: listed by CellChatDB v2; Glutamate signalling; non-protein signaling; PMID 24155668, 31776169, 32594024
- Slc1a3+Gls2: listed by CellChatDB v2; Glutamate signalling; non-protein signaling; PMID 24155668, 31776169, 32594024
- Slc1a6+Gls: listed by CellChatDB v2; Glutamate signalling; non-protein signaling; PMID 24155668, 31776169, 32594024
- Slc1a6+Gls2: listed by CellChatDB v2; Glutamate signalling; non-protein signaling; PMID 24155668, 31776169, 32594024
- Slc1a7+Gls: listed by CellChatDB v2; Glutamate signalling; non-protein signaling; PMID 24155668, 31776169, 32594024
- Slc1a7+Gls2: listed by CellChatDB v2; Glutamate signalling; non-protein signaling; PMID 24155668, 31776169, 32594024